Pathway figure: Inflammatory Mediators in Colorectal Cancer Hepatic Metastasis
Paper: The Role of Inflammatory Mediators in Colorectal Cancer Hepatic Metastasis. Lavanya Goodla, et al. Cells. 2022 Aug;11(15):2313. PMC9367504, F8
Automatic matches of the figure's words to Homo sapiens gene names (unchecked): CXCL2, CXCR2, NLRP3, IL1B
Automatic matches of the figure's words to Mus musculus gene names (unchecked): Cxcl2, Cxcr2, Nlrp3, Il1b

Caption: Schematic illustration of signaling pathways of CXCL2 in CRC. CXCL2 activates the NF-kB pathway via PLC-DAG-PKC signaling to promote angiogenesis and tumor growth; CXCL2 also activates pPKCμ to promote NLRP3 inflammasome activation and IL-1β secretion during tumorigenesis.
